An enzyme

[Reaction]
  UDP-alpha-D-galactose + alpha-L-Fuc-(1->2)-beta-D-Gal-(1->3)-alpha-D-GalNAc-(1->3)-alpha-D-GalNAc-diphospho-ditrans,octacis-undecaprenol = UDP + alpha-D-Gal-(1->3)-(alpha-L-Fuc-(1->2))-beta-D-Gal-(1->3)-alpha-D-GalNAc-(1->3)-alpha-D-GalNAc-diphospho-ditrans,octacis-undecaprenol

[Reactions in KEGG]
  UDP-alpha-D-galactose + alpha-L-Fuc-(1->2)-beta-D-Gal-(1->3)-alpha-D-GalNAc-(1->3)-alpha-D-GalNAc-diphospho-ditrans,octacis-undecaprenol <=> UDP + alpha-D-Gal-(1->3)-(alpha-L-Fuc-(1->2))-beta-D-Gal-(1->3)-alpha-D-GalNAc-(1->3)-alpha-D-GalNAc-diphospho-ditrans,octacis-undecaprenol (R10440)

[Substrates]
  UDP-alpha-D-galactose; alpha-L-Fuc-(1->2)-beta-D-Gal-(1->3)-alpha-D-GalNAc-(1->3)-alpha-D-GalNAc-diphospho-ditrans,octacis-undecaprenol

[Products]
  UDP; alpha-D-Gal-(1->3)-(alpha-L-Fuc-(1->2))-beta-D-Gal-(1->3)-alpha-D-GalNAc-(1->3)-alpha-D-GalNAc-diphospho-ditrans,octacis-undecaprenol

The enzyme described above: UDP-Gal:alpha-L-Fuc-1,2-beta-Gal-1,3-alpha-GalNAc-1,3-alpha-GalNAc-diphosphoundecaprenol alpha-1,3-galactosyltransferase
EC 2.4.1.309
Class: Transferases > Glycosyltransferases > Hexosyltransferases
Systematic name: UDP-alpha-D-galactose:alpha-L-Fuc-(1->2)-beta-D-Gal-(1->3)-alpha-D-GalNAc-(1->3)-alpha-D-GalNAc-diphospho-ditrans,octacis-undecaprenol alpha-1,3-galactosyltransferase
Also called: WbnI

[Comment]
  The enzyme is involved in the the biosynthesis of the O-polysaccharide repeating unit of the bacterium Escherichia coli serotype O86.

[Orthologs]
  O86-antigen biosynthesis alpha-1,3-galactosyltransferase (wbnI, K21368)

[History]
  EC 2.4.1.309 created 2013

[References]
  Yi W et al. Escherichia coli O86 O-antigen biosynthetic gene cluster and stepwise enzymatic synthesis of human blood group B antigen tetrasaccharide. J Am Chem Soc 127:2040-1 (2005) PMID:15713070
  Yi W et al. Formation of a new O-polysaccharide in Escherichia coli O86 via disruption of a glycosyltransferase gene involved in O-unit assembly. Carbohydr Res 341:2254-60 (2006) PMID:16839526
  Woodward R et al. In vitro bacterial polysaccharide biosynthesis: defining the functions of Wzy and Wzz. Nat Chem Biol 6:418-23 (2010) PMID:20418877
